SynGO synapse annotation of Snap25
GO-CAM causal activity model. Organism: Mus musculus.
Rationale: Figure 1C-F: WT neurons (black bars) showed robust DCV fusion after the first AP burst while fusion in SNAP-25 KO (red bars) neurons was strongly impaired. The blue bars represent stimulation (16×50AP@50Hz). Figure 1H: The DCV fusion probability, defined as the number of fusion events/total DCV number per cell, was strongly reduced in SNAP-25 KO neurons compared to WT. Figure 2 D-K: The significant reduction in DCV number and fusion probability is seen only at DIV4. Figure 4 A, C-D: Lentiviral expression of SNAP-25 in SNAP-25 KO neurons fully rescued DCV fusion capacity with a similar number of fusion events and a fusion probability as that in WT neurons. Figure 4E: The DCV fusion rate (number of fusion events over time) was similar between WT and SNAP-25 KO neurons expressing SNAP-25.. Experimental description: SNAP-25 KO embryos were obtained by cesarean section of time-mated SNAP-25 heterozygous mice (Washbourne et al., 2002). SNAP-25 isoform b was used for rescue experiments and was generated from a mouse brain cDNA library (Invitrogen) using standard PCR techniques and sequence-verified.
Gene products: Snap25

Annotated activities:
1. activity of Snap25 [cell-based assay, green fluorescent protein reporter gene assay, knockout, wide-field fluorescence microscopy: PMID 28404788]
   part of: presynaptic dense core vesicle exocytosis (occurs in hippocampal formation) [PMID 28404788]